Pathway: enterobacterial common antigen biosynthesis
Organism: Serratia proteamaculans (strain 568)

Class: Bacterial outer membrane biogenesis

Member: TDP-N-acetylfucosamine:lipid II N-acetylfucosaminyltransferase, gene wecF (Spro_0170), UniProt A8G840, EC 2.4.1.325
  beta-D-ManNAcA-(1->4)-alpha-D-GlcNAc-di-trans,octa-cis-undecaprenyl diphosphate + dTDP-4-acetamido-4,6-dideoxy-alpha-D-galactose = alpha-D-FucNAc4-(1->4)-beta-D-ManNAcA-(1->4)-D-GlcNAc-undecaprenyl diphosphate + dTDP + H(+) [RHEA:28759]
  Location: Cell inner membrane; Peripheral membrane protein
  Evidence for the pathway: by sequence model
Member: UDP-N-acetyl-D-mannosaminuronic acid transferase, gene wecG (Spro_0172), UniProt A8G842, EC 2.4.1.180
  UDP-N-acetyl-alpha-D-mannosaminouronate + N-acetyl-alpha-D-glucosaminyl-di-trans,octa-cis-undecaprenyl diphosphate = beta-D-ManNAcA-(1->4)-alpha-D-GlcNAc-di-trans,octa-cis-undecaprenyl diphosphate + UDP + H(+) [RHEA:28366]
  Evidence for the pathway: by sequence model
Member: Probable ECA polymerase, gene wzyE (Spro_0171), UniProt A8G841
  Location: Cell inner membrane; Multi-pass membrane protein
  Function: Probably involved in the polymerization of enterobacterial common antigen (ECA) trisaccharide repeat units.
  Evidence for the pathway: by sequence model
